cartilage development enabled by acsl4b Drer
GO-CAM causal activity model. Organism: Danio rerio.
Gene products: acsl4b

Activities:
1. activity of acsl4b [mutant phenotype: PMID 30264402]
   is causally upstream of or within cartilage development [mutant phenotype: PMID 30264402]